bengalensol
Type: natural product

Targets:
1. TAS2R43 [TAS2R43] (agonist; pEC50 5.4; human; PMID 32437139)
2. TAS2R46 [TAS2R46] (agonist; pEC50 4.9; human; PMID 32437139)